# Mitochondrial electron transfer flavoprotein complex
Organism: Homo sapiens
Complex Portal accession: CPX-2731
Also called: ETF complex
Assembly: Heterodimer

Functions as a specific electron acceptor for primary dehydrogenases involved in mitochondrial fatty acid and amino acid catabolism, transferring the electrons to terminal respiratory systems the electron transfer flavoprotein-ubiquinone oxidoreductase protein (Q16134) which then transfers the electron to the ubiquinone pool in the inner mitochondrial membrane. Located on the matrix face of the inner mitochondrial membrane and docks onto the surface of partner proteins via a recognition peptide element located within an anchor domain.

Properties: The two subunits ETFA (alpha) and ETFB (beta) of the complex form three separate domains: domain I, consisting of the N-terminal portion of the alpha subunit; domain II, the C-terminal portion of the alpha subunit and a small C-terminal portion of the beta subunit; and domain III, composed of the majority of the beta subunit. Tight interactions between domains I and III stabilize the quarternary structure of the ETF complex, while forming a shallow bowl where domain II rests. FAD is bound in a cleft between domains II and III, while domain III binds the AMP molecule. This may be the vestigial remnant of a second binding site for FAD or NADP. AMP is buried deeply within domain III and is thought to play a purely structural role.

Gene Ontology: cellular amino acid catabolic process (GO:0009063); electron transfer flavoprotein complex (GO:0045251); fatty acid beta-oxidation using acyl-CoA dehydrogenase (GO:0033539); respiratory electron transport chain (GO:0022904); electron carrier activity (GO:0009055); mitochondrial matrix (GO:0005759)

Components:
adenosine 5'-monophosphate(2-) (CHEBI:456215), 1 copy
FAD(3-) (CHEBI:57692), 1 copy
ETFA (Electron transfer flavoprotein subunit alpha, mitochondrial, UniProt P13804), 1 copy
ETFB (Electron transfer flavoprotein subunit beta, UniProt P38117), 1 copy

Disease: Multiple acyl-CoA dehydrogenase (MAD) deficiency [MONDO:0009282]: an autosomal recessively inherited disorder of fatty acid, amino acid, and choline metabolism. It is characterized by multiple acyl-CoA dehydrogenase deficiencies resulting in large excretion not only of glutaric acid, but also of lactic, ethylmalonic, butyric, isobutyric, 2-methyl-butyric, and isovaleric acids. Clinically heterogeneous disorder ranging from a severe neonatal presentation with metabolic acidosis, cardiomyopathy and liver disease, to a mild childhood/adult disease with episodic metabolic decompensation, muscle weakness, and respiratory failure.
Reactome: R-HSA-169268, R-HSA-169267
PDB structures: 1efv
Evidence: physical interaction evidence used in manual assertion (ECO:0000353); intact:EBI-8668278
References: PMID 8525056, PMID 17941859, PMID 8962055, PMID 25416781